Reaction: beta-Hydroxy-L-tyrosyl-[pcp] <-> 3-Dimethylallyl-beta-hydroxy-L-tyrosyl-[pcp] (SABIO-RK)